EC 2.1.1.103: phosphoethanolamine N-methyltransferase (BRENDA) (part 2 of 3)
Reaction: S-adenosyl-L-methionine + Ethanolamine phosphate = S-adenosyl-L-homocysteine + N-methylethanolamine phosphate
Function in Arabidopsis thaliana: malfunction (Arabidopsis pmeamt T-DNA mutant (atpmeamt) lacks transcripts associated with PMEAMT but has no overt phenotype. The leaf membrane phospholipid profiles show a greater content of PtdMEA as the 34:3 lipid molecular species in atpmeamt plants relative to wild type) [BeGora 2010]; physiological function (enzyme can rescue a choline auxotroph of yeast) [BeGora 2010]; physiological function (isoform NMT1 is essential for normal growth and salt tolerance. The NMT1 mutant displays a short root phenotype under normal growth conditions and hypersensitivity, as determined by root length, under salt-stress conditions) [Lee 2017]; physiological function loss of function of DPR2/PEAMT1 affects root stem cell niche, division zone, elongation and differentiation zone. PIN-FORMED (PIN) protein abundance, PIN2 polar distribution and general endocytosis are impaired in the root tip of the mutant. Excess hydrogen peroxide and auxin accumulate in the elongation and differentiation zone, leading to root apical meristem consumption by accelerating cell differentiation [Zou 2019]; physiological function (the isoforms NMT1/NMT3 double knock-out mutant is viable. This is enabled by residual phosphoethanolamine N-methyltransferase activity through isoform NMT2. The triple NMT1/NMT2/NMT3 knock-out mutant cannot synthesize phosphatidylcholine from phosphoethanolamine and is lethal. Through alternative use of its promoter, NMT2 encodes two phosphoethanolamine N-methyltransferase variants, which greatly differ in their ability to perform the initial phosphobase methylation of phosphoethanolamine) [Chen 2019]
Source tissue in Arabidopsis thaliana: flower (expression of NMT2 isoform 2) [Chen 2019]; flower bud (expression of NMT2 isoform 2) [Chen 2019]; leaf (rosette or cauline leaf, expression of NMT2 isoform 1) [Chen 2019]; seedling (young seedling, expression of NMT2 isoform 1) [Chen 2019]
Variants in Arabidopsis thaliana: Arabidopsis mutant strain t365 with silenced gene for EC 2.1.1.103 enzyme shows pale green leaves, early senescence, temperature-sensitive male sterility and hypersensitivity to salt stress [Mou 2002]; E8A (mutation of NMT2 isoform 2, loss of activity) [Chen 2019]; K13A (mutation of NMT2 isoform 2, loss of activity) [Chen 2019]; R9A (mutation of NMT2 isoform 2, loss of activity) [Chen 2019]; W16A (mutation of NMT2 isoform 2, loss of activity) [Chen 2019]; Y15A (mutation of NMT2 isoform 2, loss of activity) [Chen 2019]
Subunits in Arabidopsis thaliana: x * 56100, calculated from sequence [Lee 2017]; x * 57800, calculated from sequence [Lee 2017]
Molecular weight in Arabidopsis thaliana: 56100 Da (calculated from DNA sequence) [Mou 2002]
Crystal structure in Arabidopsis thaliana: structure in complex with S-adenosyl-L-methionine [Lee 2017]; structure in complex with S-adenosyl-L-methionine, to 1.5 A resolution [Lee 2017]
Cloning in Arabidopsis thaliana: in Saccharomyces cerevisiae opi3 [Bolognese 2000]; generation of transgenic tobacco plants [Mou 2002]; expressed in Escherichia coli [BeGora 2010]; expressed in Saccharomyces cerevisiae strain CPBY19 (cho2, opi3 mutant) and in Escherichia coli BL21 (DE3) cells [BeGora 2010]
Purification in Arabidopsis thaliana: nickel affinity column chromatography [BeGora 2010]; purification of the recombinant protein by affinity chromatography is found to be problematic and subject to losses in enzyme activity. The inclusion of DTT, BSA, and EDTA prevents the loss of enzyme activity during elution from a nickel ion matrix [BeGora 2010]
Names used in Arabidopsis thaliana: PEAMT [Cruz-Ramirez 2004]; S-adenosyl-L-methionine:phosphoethanolamine N-methyltransferase [Cruz-Ramirez 2004]; phosphomethylethanolamine N-methyltransferase [BeGora 2010]; PMEAMT [BeGora 2010]; DPR2 [Zou 2019]; NMT1 [Zou 2019]; PEAMT1 [Zou 2019]; NMT2 [Chen 2019]

Protein in Haemonchus contortus: studied in [Lee 2011]; A0A2Z1FIB9, U5HK48 [Witola 2016]
Substrates and products in Haemonchus contortus: 3 S-adenosyl-L-methionine + phosphoethanolamine -> 3 S-adenosyl-L-homocysteine + phosphocholine (overall reaction) [Lee 2011]; isozyme PMT2 does not accept phosphoethanolamine as substrate [Lee 2011]; S-adenosyl-L-methionine + phosphodimethylethanolamine -> S-adenosyl-L-homocysteine + phosphocholine (reaction catalyzed by isozyme PMT2) [Lee 2011]; S-adenosyl-L-methionine + phosphoethanolamine -> S-adenosyl-L-homocysteine + phosphomonomethylethanolamine (reaction catalyzed by isozyme PMT1) [Lee 2011]; S-adenosyl-L-methionine + phosphomonomethylethanolamine -> S-adenosyl-L-homocysteine + phosphodimethylethanolamine (reaction catalyzed by isozyme PMT2) [Lee 2011]; isoform PMT1 catalyzes the first step of the reactions, leading to the formation of phosphomonomethylethanolamine and the release of S-adenosylhomocysteine [Witola 2016]; isoform PMT2 catalyzes the methylation of N-methylethanolamine phosphate to phosphodimethylethanolamine and subsequent methylation of phosphodimethylethanolamine to phosphocholine, releasing S-adenosyl-L-homocysteine at each methylation step [Witola 2016]; N,N-dimethylethanolamine phosphate + S-adenosyl-L-methionine -> choline phosphate + S-adenosyl-L-homocysteine [Witola 2016]; N-methylethanolamine phosphate + S-adenosyl-L-methionine -> N,N-dimethylethanolamine phosphate + S-adenosyl-L-homocysteine [Witola 2016]; S-adenosyl-L-methionine + ethanolamine phosphate -> S-adenosyl-L-homocysteine + N-methylethanolamine phosphate [Witola 2016]
Inhibitors (-) in Haemonchus contortus: amodiaquine (i.e. 4-[(7-chloroquinolin-4-yl)amino]-2-[(diethylamino)methyl]phenol) [Lee 2011]; diphenhydramine (i.e. 2-(diphenylmethoxy)-N,N-dimethylethanamine) [Lee 2011]; miltefosine (i.e. hexadecyl 2-(trimethylammonio)ethyl phosphate) [Lee 2011]; isozyme PMT1 is not inhibited by diphenhydramine [Lee 2011]; sinefungin [Lee 2011]; tacrine (i.e. 1,2,3,4-tetrahydroacridin-9-amine) [Lee 2011]; 7-(3,5-dibromo-4-hydroxyphenethylamino)quinoline-5,8-dione (i.e. NSC-668394) [Witola 2016]; NSC-641296 (compound displays significant anthelmintic activity against third-stage larvae (IC50 15 microM) and adult stages (IC50 2.9 microM); compound displays significant anthelmintic activity against third-stage larvae (IC50 15 microM) and adult stages (IC50 2.9 microM)) [Witola 2016]
IC50 in Haemonchus contortus: 0.0125 mM for miltefosine (isozyme PMT2, in 0.1 M HEPES (pH 8.0), 2 mM Na2EDTA, 10% glycerol, at 25°C) [Lee 2011]; 0.013 mM for diphenhydramine (isozyme PMT2, in 0.1 M HEPES (pH 8.0), 2 mM Na2EDTA, 10% glycerol, at 25°C) [Lee 2011]; 0.0338 mM for sinefungin (isozyme PMT1, in 0.1 M HEPES (pH 8.0), 2 mM Na2EDTA, 10% glycerol, at 25°C) [Lee 2011]; 0.0915 mM for sinefungin (isozyme PMT2, in 0.1 M HEPES (pH 8.0), 2 mM Na2EDTA, 10% glycerol, at 25°C) [Lee 2011]; 0.1252 mM for miltefosine (isozyme PMT1, in 0.1 M HEPES (pH 8.0), 2 mM Na2EDTA, 10% glycerol, at 25°C) [Lee 2011]; 3.1 mM for amodiaquine (isozyme PMT2, in 0.1 M HEPES (pH 8.0), 2 mM Na2EDTA, 10% glycerol, at 25°C) [Lee 2011]; 3.4 mM for amodiaquine (isozyme PMT1, in 0.1 M HEPES (pH 8.0), 2 mM Na2EDTA, 10% glycerol, at 25°C) [Lee 2011]; 3.5 mM for tacrine (isozyme PMT2, in 0.1 M HEPES (pH 8.0), 2 mM Na2EDTA, 10% glycerol, at 25°C) [Lee 2011]; 23.4 mM for tacrine (isozyme PMT1, in 0.1 M HEPES (pH 8.0), 2 mM Na2EDTA, 10% glycerol, at 25°C) [Lee 2011]; 0.0028 mM for 7-(3,5-dibromo-4-hydroxyphenethylamino)quinoline-5,8-dione (combination of isoforms PMT1/PMT2, 24°C, pH not specified in the publication) [Witola 2016]; 0.0051 mM for NSC-641296 (combination of isoforms PMT1/PMT2, 24°C, pH not specified in the publication) [Witola 2016]; 0.0059 mM for 7-(3,5-dibromo-4-hydroxyphenethylamino)quinoline-5,8-dione (isoform PMT1 alone, 24°C, pH not specified in the publication) [Witola 2016]; 0.0083 mM for NSC-641296 (isoform PMT1 alone, 24°C, pH not specified in the publication) [Witola 2016]
KM in Haemonchus contortus: 0.106 mM for Phosphoethanolamine (isozyme PMT1, in 0.1 M HEPES (pH 8.0), 2 mM Na2EDTA, 10% glycerol, at 25°C) [Lee 2011]; 0.217 mM for phosphodimethylethanolamine (isozyme PMT2, in 0.1 M HEPES (pH 8.0), 2 mM Na2EDTA, 10% glycerol, at 25°C) [Lee 2011]; 0.256 mM for S-adenosyl-L-methionine (isozyme PMT1, in 0.1 M HEPES (pH 8.0), 2 mM Na2EDTA, 10% glycerol, at 25°C) [Lee 2011]; 0.277 mM for S-adenosyl-L-methionine (isozyme PMT2, in 0.1 M HEPES (pH 8.0), 2 mM Na2EDTA, 10% glycerol, at 25°C) [Lee 2011]; 0.424 mM for phosphomonomethylethanolamine (isozyme PMT2, in 0.1 M HEPES (pH 8.0), 2 mM Na2EDTA, 10% glycerol, at 25°C) [Lee 2011]
kcat in Haemonchus contortus: 2.28 s-1 for S-adenosyl-L-methionine (isozyme PMT2, in 0.1 M HEPES (pH 8.0), 2 mM Na2EDTA, 10% glycerol, at 25°C) [Lee 2011]; 4.13 s-1 for phosphodimethylethanolamine (isozyme PMT2, in 0.1 M HEPES (pH 8.0), 2 mM Na2EDTA, 10% glycerol, at 25°C) [Lee 2011]; 4.9 s-1 for phosphomonomethylethanolamine (isozyme PMT2, in 0.1 M HEPES (pH 8.0), 2 mM Na2EDTA, 10% glycerol, at 25°C) [Lee 2011]; 5.82 s-1 for S-adenosyl-L-methionine (isozyme PMT1, in 0.1 M HEPES (pH 8.0), 2 mM Na2EDTA, 10% glycerol, at 25°C) [Lee 2011]; 8.63 s-1 for Phosphoethanolamine (isozyme PMT1, in 0.1 M HEPES (pH 8.0), 2 mM Na2EDTA, 10% glycerol, at 25°C) [Lee 2011]
kcat/KM in Haemonchus contortus: 8.24 mM-1 s-1 for S-adenosyl-L-methionine (isozyme PMT2, in 0.1 M HEPES (pH 8.0), 2 mM Na2EDTA, 10% glycerol, at 25°C) [Lee 2011]; 11.56 mM-1 s-1 for phosphomonomethylethanolamine (isozyme PMT2, in 0.1 M HEPES (pH 8.0), 2 mM Na2EDTA, 10% glycerol, at 25°C) [Lee 2011]; 19.05 mM-1 s-1 for phosphodimethylethanolamine (isozyme PMT2, in 0.1 M HEPES (pH 8.0), 2 mM Na2EDTA, 10% glycerol, at 25°C) [Lee 2011]; 22.72 mM-1 s-1 for S-adenosyl-L-methionine (isozyme PMT1, in 0.1 M HEPES (pH 8.0), 2 mM Na2EDTA, 10% glycerol, at 25°C) [Lee 2011]; 81.45 mM-1 s-1 for Phosphoethanolamine (isozyme PMT1, in 0.1 M HEPES (pH 8.0), 2 mM Na2EDTA, 10% glycerol, at 25°C) [Lee 2011]
Subunits in Haemonchus contortus: monomer (1 * 48000, isozyme PMT2, SDS-PAGE) [Lee 2011]; monomer (1 * 49400, isozyme PMT2, calculated from amino acid sequence) [Lee 2011]; monomer (1 * 53100, isozyme PMT1, calculated from amino acid sequence) [Lee 2011]; monomer (1 * 55000, isozyme PMT1, SDS-PAGE) [Lee 2011]
Molecular weight in Haemonchus contortus: 48000 Da (1 * 48000, isozyme PMT2, SDS-PAGE) [Lee 2011]; 49400 Da (1 * 49400, isozyme PMT2, calculated from amino acid sequence) [Lee 2011]; 51900 Da (isozyme PMT2, gel filtration) [Lee 2011]; 52300 Da (isozyme PMT1, gel filtration) [Lee 2011]; 53100 Da (1 * 53100, isozyme PMT1, calculated from amino acid sequence) [Lee 2011]; 55000 Da (1 * 55000, isozyme PMT1, SDS-PAGE) [Lee 2011]
pI in Haemonchus contortus: 5.3 (isozyme PMT1, calculated from amino acid sequence) [Lee 2011]; 5.5 (isozyme PMT2, calculated from amino acid sequence) [Lee 2011]
Cloning in Haemonchus contortus: expressed in Escherichia coli Rosetta II(DE3) pLysS cells [Lee 2011]
Purification in Haemonchus contortus: Ni2+-nitrilotriacetic acid-agarose resin column chromatography and Superdex-200 gel filtration [Lee 2011]
Names used in Haemonchus contortus: phosphoethanolamine methyltransferase [Lee 2011]; PMT1 (isozyme PMT1 contains a methyltransferase domain in the N-terminal half of the protein) [Lee 2011]; PMT2 (isozyme PMT2 encodes a C-terminal methyltransferase domain) [Lee 2011]; PMT1 [Witola 2016]; PMT2 [Witola 2016]

Protein in Caenorhabditis elegans: gene pmt-1 [Brendza 2007]
Reaction and mechanism in Caenorhabditis elegans: S-adenosyl-L-methionine + ethanolamine phosphate = S-adenosyl-L-homocysteine + N-methylethanolamine phosphate (random sequential kinetic mechanism) [Brendza 2007]
Natural substrates and products in Caenorhabditis elegans: S-adenosyl-L-methionine + ethanolamine phosphate -> S-adenosyl-L-homocysteine + N-methylethanolamine phosphate (first reaction of a pathway for phosphocholine biosynthesis. PMT-1 functions at a step before monomethylethanolamine enters the plant-like phosphobase methylation pathway) [Brendza 2007]; S-adenosyl-L-methionine + phosphoethanolamine -> S-adenosyl-L-homocysteine + methylethanolamine phosphate (first step in the PEAMTpathway, i.e. S-adenosyl-L-methionine:phosphoethanolamine N-methyltransferases pathway, the enzyme pmt-1 is required for worm growth and development) [Brendza 2007]
Substrates and products in Caenorhabditis elegans: S-adenosyl-L-methionine + phosphoethanolamine -> S-adenosyl-L-homocysteine + methylethanolamine phosphate [Brendza 2007]
Cofactors in Caenorhabditis elegans: S-adenosyl-L-methionine [Brendza 2007]
Inhibitors (-) in Caenorhabditis elegans: N-methylethanolamine phosphate (competitive inhibition versus both substrates) [Brendza 2007]; phosphocholine (competitive feedback inhibition; feedback inhibition) [Brendza 2007]; S-adenosyl-L-homocysteine (competitive versus S-adenosyl-L-methionine, non-competitive versus ethanolamine phosphate; product inhibition versus SAM and phosphoethanolamine show competitive and non-competitive inhibition patterns, respectively) [Brendza 2007]
Ki in Caenorhabditis elegans: product inhibition patterns are indicative of a random sequential Bi Bi kinetic mechanism [Brendza 2007]; 0.0048 mM for S-adenosyl-L-homocysteine (30°C, pH 8, varied substrate: ethanolamine phosphate) [Brendza 2007]; 0.0091 mM for S-adenosyl-L-homocysteine (30°C, pH 8, varied substrate: S-adenosyl-L-methionine) [Brendza 2007]; 4.23 mM for N-methylethanolamine phosphate (30°C, pH 8, varied substrate: ethanolamine phosphate) [Brendza 2007]; 5 mM for phosphocholine (about, pH 8.0, 30°C, recombinant enzyme) [Brendza 2007]; 5.11 mM for N-methylethanolamine phosphate (30°C, pH 8, varied substrate: S-adenosyl-L-methionine) [Brendza 2007]; 6.94 mM for phosphocholine (30°C, pH 8, varied substrate: ethanolamine phosphate) [Brendza 2007]; 7.81 mM for phosphocholine (30°C, pH 8, varied substrate: S-adenosyl-L-methionine) [Brendza 2007]
KM in Caenorhabditis elegans: PMT-1 uses a random sequential kinetic mechanism [Brendza 2007]; 0.0099 mM for Ethanolamine phosphate [Brendza 2007]; 0.145 mM for S-adenosyl-L-methionine [Brendza 2007]
kcat in Caenorhabditis elegans: 0.052 s-1 for Ethanolamine phosphate [Brendza 2007]; 0.058 s-1 for S-adenosyl-L-methionine [Brendza 2007]
Specific activity in Caenorhabditis elegans: 0.027 µmol/min/mg [Brendza 2007]
Variants in Caenorhabditis elegans: gene pmt-1 knockout by RNAi, exposure to arsenite and phenotype in different developmental stages, overview [Brendza 2007]
Subunits in Caenorhabditis elegans: monomer (1 * 52000, SDS-PAGE) [Brendza 2007]
Molecular weight in Caenorhabditis elegans: 52000 Da (1 * 52000, SDS-PAGE) [Brendza 2007]; 55100 Da (calculated from sequence) [Brendza 2007]
pH optimum in Caenorhabditis elegans: 8 (assay at) [Brendza 2007]
Temperature optimum in Caenorhabditis elegans: 30 °C (assay at) [Brendza 2007]
pI in Caenorhabditis elegans: 5.1 (calculated from sequence) [Brendza 2007]
Cloning in Caenorhabditis elegans: expression in Escherichia coli [Brendza 2007]; gene pmt-1, DNA and amino acid sequence determination and analysis, expression of the His6-tagged enzyme in Escherichia coli strain Rosetta II (DE3) [Brendza 2007]
Purification in Caenorhabditis elegans: recombinant His6-tagged PMT from Escherichia coli strain Rosetta II (DE3) by nickel affinity chromatography, the tag is cleaved off by thrombin, followed by benzamidine adsorption chromatography, and gel filtration [Brendza 2007]
Application in Caenorhabditis elegans: drug development (the enzyme is a potential target for development of inhibitors) [Brendza 2007]
Names used in Caenorhabditis elegans: PEAMT [Brendza 2007]; phosphoethanolamine N-methyltransferase [Brendza 2007]; PMT-1 [Brendza 2007]

Protein in Spinacia oleracea: highest activity after prolonged light period [Weretilnyk 1995, Lorenzin 2001, Smith 2000]; PEAMT (Q9M571) [Nuccio 2000, Tabuchi 2006]
Natural substrates and products in Spinacia oleracea: S-adenosyl-L-methionine + ethanolamine phosphate -> S-adenosyl-L-homocysteine + N-methylethanolamine phosphate (involved in synthesis of phosphocholine and phosphatidylcholine) [Weretilnyk 1995, Nuccio 2000, Lorenzin 2001, Smith 2000]; S-adenosyl-L-methionine + ethanolamine phosphate -> S-adenosyl-L-homocysteine + N-methylethanolamine phosphate (involved in production of free choline) [Nuccio 2000]
Substrates and products in Spinacia oleracea: S-adenosyl-L-methionine + ethanolamine phosphate -> S-adenosyl-L-homocysteine + N-methylethanolamine phosphate [Weretilnyk 1995, Nuccio 2000, Lorenzin 2001, Smith 2000]; S-adenosyl-L-methionine + 2-(methylamino)ethyl phosphate -> S-adenosyl-L-homocysteine + 2-(dimethylamino)ethyl phosphate [Nuccio 2000, Lorenzin 2001, Smith 2000]; S-adenosyl-L-methionine + phosphodimethylethanolamine -> S-adenosyl-L-homocysteine + phosphocholine [Nuccio 2000, Lorenzin 2001]; S-adenosyl-L-methionine + phosphodimethylethanolamine -> S-adenosyl-L-homocysteine + phosphocholine (poor substrate) [Smith 2000]
Inhibitors (-) in Spinacia oleracea: phosphocholine [Nuccio 2000, Smith 2000]; Co2+ [Smith 2000]; Mn2+ [Smith 2000]; phosphate [Smith 2000]; S-adenosyl-L-homocysteine [Smith 2000]
KM in Spinacia oleracea: 0.096 mM for Ethanolamine phosphate [Nuccio 2000]; 0.132 mM for S-adenosyl-L-methionine [Nuccio 2000]
Specific activity in Spinacia oleracea: 0.189 µmol/min/mg (purified enzyme) [Smith 2000]
Localisation in Spinacia oleracea: cytosol [Weretilnyk 1995]
Source tissue in Spinacia oleracea: leaf [Weretilnyk 1995, Nuccio 2000, Smith 2000]; root (the protein and transcript level for SoPEAMT are lower in the roots grown with 10 mM choline chloride than in the roots grown either with or without 10 mM NaCl) [Tabuchi 2006]
Variants in Spinacia oleracea: deleting the C-terminal domain does not abolish ethanolamine phosphate reactivity, C-terminal domain catalyzes reactions with methylated ethanolamine phosphate [Nuccio 2000]
Subunits in Spinacia oleracea: monomer (gel filtration) [Nuccio 2000]
Molecular weight in Spinacia oleracea: 57000 Da (gel filtration) [Nuccio 2000]; 54000 Da (SDS-PAGE) [Smith 2000]; 77000 Da (gel filtration) [Smith 2000]
pH optimum in Spinacia oleracea: 7.8-8.5 [Nuccio 2000]; 7.8 [Smith 2000]
Cloning in Spinacia oleracea: in Schizosaccharomyces pombe [Nuccio 2000]
Names used in Spinacia oleracea: SoPEAMT [Tabuchi 2006]

Protein in Plasmodium knowlesi: B3L8G9 [Garg 2015]; studied in [Krause 2018]
Natural substrates and products in Plasmodium knowlesi: S-adenosyl-L-methionine + ethanolamine phosphate -> S-adenosyl-L-homocysteine + N-methylethanolamine phosphate [Garg 2015]
Inhibitors (-) in Plasmodium knowlesi: amodiaquine [Garg 2015]; Chloroquine [Garg 2015]; NSC158011 [Garg 2015]
IC50 in Plasmodium knowlesi: 0.05 mM for NSC158011 (at pH 8.6 and 37°C) [Garg 2015]; 0.146 mM for Chloroquine (at pH 8.6 and 37°C) [Garg 2015]; 0.398 mM for amodiaquine (at pH 8.6 and 37°C) [Garg 2015]
KM in Plasmodium knowlesi: 0.1 mM for Ethanolamine phosphate (at pH 8.6 and 37°C) [Garg 2015]; 0.27 mM for S-adenosyl-L-methionine (at pH 8.6 and 37°C) [Garg 2015]
Localisation in Plasmodium knowlesi: soluble [Krause 2018]
Subunits in Plasmodium knowlesi: x * 31000, SDS-PAGE [Garg 2015]; x * 29000, SDS-PAGE, recombinant protein [Krause 2018]
Molecular weight in Plasmodium knowlesi: 31000 Da (x * 31000, SDS-PAGE) [Garg 2015]
Crystal structure in Plasmodium knowlesi: hanging drop vapor diffusion method, using 100 mM Na-acetate (pH 5.0), and 20% (w/v) PEG 3350 [Garg 2015]
Cloning in Plasmodium knowlesi: expressed in Escherichia coli BL21(DE3) cells [Garg 2015]; expression in Escherichia coli [Krause 2018]
Purification in Plasmodium knowlesi: nickel HisTrap column chromatography and Superdex 75PG gel filtration [Garg 2015]
Application in Plasmodium knowlesi: medicine (development of an elisa assay using PMT protein to identify a Plasmodium knowlesi infection and to differentiate Plasmodium knowlesi from a Plasmodium falciparum or Plasmodium vivax infection. The assay uses a common epitope as well as species-specific epitopes for differentiation) [Krause 2018]
Names used in Plasmodium knowlesi: phosphoethanolamine methyltransferase [Garg 2015]; PMT [Garg 2015]

Protein in Plasmodium vivax: A5K867 [Garg 2015, Krause 2018]
Natural substrates and products in Plasmodium vivax: S-adenosyl-L-methionine + ethanolamine phosphate -> S-adenosyl-L-homocysteine + N-methylethanolamine phosphate [Garg 2015]
Inhibitors (-) in Plasmodium vivax: amodiaquine [Garg 2015]; Chloroquine [Garg 2015]; NSC158011 [Garg 2015]
IC50 in Plasmodium vivax: 0.099 mM for NSC158011 (at pH 8.6 and 37°C) [Garg 2015]; 0.146 mM for Chloroquine (at pH 8.6 and 37°C) [Garg 2015]; 0.22 mM for amodiaquine (at pH 8.6 and 37°C) [Garg 2015]
KM in Plasmodium vivax: 0.21 mM for Ethanolamine phosphate (at pH 8.6 and 37°C) [Garg 2015]; 0.23 mM for S-adenosyl-L-methionine (at pH 8.6 and 37°C) [Garg 2015]
Localisation in Plasmodium vivax: soluble [Krause 2018]
Subunits in Plasmodium vivax: x * 31000, SDS-PAGE [Garg 2015]; x * 27000, SDS-PAGE, recombinant protein [Krause 2018]
Molecular weight in Plasmodium vivax: 31000 Da (x * 31000, SDS-PAGE) [Garg 2015]
Crystal structure in Plasmodium vivax: sitting drop vapor diffusion method, using 200 mM NH4-formate and 20% (w/v) PEG 3350 [Garg 2015]
Cloning in Plasmodium vivax: expressed in Escherichia coli BL21(DE3) cells [Garg 2015]; expression in Escherichia coli [Krause 2018]
Purification in Plasmodium vivax: nickel HisTrap column chromatography and Superdex 75PG gel filtration [Garg 2015]
Application in Plasmodium vivax: medicine (development of an elisa assay using PMT protein to identify a Plasmodium knowlesi infection and to differentiate Plasmodium knowlesi from a Plasmodium falciparum or Plasmodium vivax infection. The assay uses a common epitope as well as species-specific epitopes for differentiation) [Krause 2018]
Names used in Plasmodium vivax: phosphoethanolamine methyltransferase [Garg 2015]; PMT [Garg 2015, Krause 2018]; PVX_083045 [Krause 2018]

Protein in Chlamydomonas applanata: A0A1W7HP20 [Hirashima 2017]
Substrates and products in Chlamydomonas applanata: no substrate: phosphomonomethylethanolamine [Hirashima 2017]; the enzyme shows no methyltransferase activity with phosphomonomethylethanolamine [Hirashima 2017]; S-adenosyl-L-methionine + ethanolamine phosphate -> S-adenosyl-L-homocysteine + N-methylethanolamine phosphate [Hirashima 2017]; S-adenosyl-L-methionine + phosphoethanolamine -> S-adenosyl-L-homocysteine + N-methylethanolamine phosphate [Hirashima 2017]
KM in Chlamydomonas applanata: 0.0217 mM for Ethanolamine phosphate (pH 8.0, 30°C) [Hirashima 2017]; 0.0217 mM for Phosphoethanolamine (at pH 8.0 and 30°C) [Hirashima 2017]; 0.0639 mM for S-adenosyl-L-methionine (pH 8.0, 30°C) [Hirashima 2017]; 0.0639 mM for S-adenosyl-L-methionine (at pH 8.0 and 30°C) [Hirashima 2017]
Subunits in Chlamydomonas applanata: x * 67900, calculated from amino acid sequence [Hirashima 2017]; x * 69700, SDS-PAGE, thioredoxin-tagged recombinant protein [Hirashima 2017]
Cloning in Chlamydomonas applanata: expressed in Escherichia coli Top10 cells [Hirashima 2017]; expression Escherichia coli [Hirashima 2017]
Purification in Chlamydomonas applanata: HisTrap column chromatography [Hirashima 2017]
Names used in Chlamydomonas applanata: PEAMT [Hirashima 2017]; phosphoethanolamine-N-methyltransferases [Hirashima 2017]

Protein in Chlamydomonas asymmetrica: A0A125SQH6 [Hirashima 2017]
Substrates and products in Chlamydomonas asymmetrica: no substrate: phosphomonomethylethanolamine [Hirashima 2017]; the enzyme shows no methyltransferase activity with phosphomonomethylethanolamine [Hirashima 2017]; S-adenosyl-L-methionine + ethanolamine phosphate -> S-adenosyl-L-homocysteine + N-methylethanolamine phosphate [Hirashima 2017]; S-adenosyl-L-methionine + phosphoethanolamine -> S-adenosyl-L-homocysteine + N-methylethanolamine phosphate [Hirashima 2017]
KM in Chlamydomonas asymmetrica: 0.0292 mM for Ethanolamine phosphate (pH 8.0, 30°C) [Hirashima 2017]; 0.0292 mM for Phosphoethanolamine (at pH 8.0 and 30°C) [Hirashima 2017]; 0.106 mM for S-adenosyl-L-methionine (pH 8.0, 30°C) [Hirashima 2017]; 0.106 mM for S-adenosyl-L-methionine (at pH 8.0 and 30°C) [Hirashima 2017]
Subunits in Chlamydomonas asymmetrica: x * 75300, calculated from amino acid sequence [Hirashima 2017]; x * 75300, SDS-PAGE, thioredoxin-tagged recombinant protein [Hirashima 2017]
Cloning in Chlamydomonas asymmetrica: expressed in Escherichia coli Top10 cells [Hirashima 2017]; expression Escherichia coli [Hirashima 2017]
Purification in Chlamydomonas asymmetrica: HisTrap column chromatography [Hirashima 2017]
Names used in Chlamydomonas asymmetrica: PEAMT [Hirashima 2017]; phosphoethanolamine-N-methyltransferases [Hirashima 2017]

Protein in Triticum aestivum: PEAMT1 (Q8VYX1) [Charron 2002]
Natural substrates and products in Triticum aestivum: S-adenosyl-L-methionine + ethanolamine phosphate -> S-adenosyl-L-homocysteine + N-methylethanolamine phosphate (involved in synthesis of phosphocholine and phosphatidylcholine) [Charron 2002]
Substrates and products in Triticum aestivum: S-adenosyl-L-methionine + 2-(methylamino)ethyl phosphate -> S-adenosyl-L-homocysteine + 2-(dimethylamino)ethyl phosphate [Charron 2002]; S-adenosyl-L-methionine + ethanolamine phosphate -> S-adenosyl-L-homocysteine + N-methylethanolamine phosphate [Charron 2002]; S-adenosyl-L-methionine + phosphodimethylethanolamine -> S-adenosyl-L-homocysteine + phosphocholine [Charron 2002]
KM in Triticum aestivum: 0.056 mM for S-adenosyl-L-methionine [Charron 2002]; 0.065 mM for Ethanolamine phosphate [Charron 2002]
Variants in Triticum aestivum: several point mutations and N- and C-terminal domains investigated, N-terminal domain catalyzes all three activities, regulatory role for C-terminal domain suggested [Charron 2002]
Molecular weight in Triticum aestivum: 57000 Da (calculated from DNA sequence) [Charron 2002]; 65000 Da (SDS-PAGE, enzyme from E. coli, contains of 57 kD enzyme protein + 8 kD His-tag) [Charron 2002]
Cloning in Triticum aestivum: in Escherichia coli [Charron 2002]
Purification in Triticum aestivum: from E. coli, His-tag used for affinity chromatography [Charron 2002]

Protein in Rattus norvegicus: Sprague-Dawley [Andriamampandry 1990, Andriamampandry 1992]
Natural substrates and products in Rattus norvegicus: S-adenosyl-L-methionine + ethanolamine phosphate -> S-adenosyl-L-homocysteine + N-methylethanolamine phosphate (involved in synthesis of phosphocholine and phosphatidylcholine) [Andriamampandry 1990, Andriamampandry 1992]; S-adenosyl-L-methionine + ethanolamine phosphate -> S-adenosyl-L-homocysteine + N-methylethanolamine phosphate (involved in production of free choline) [Andriamampandry 1990]
Substrates and products in Rattus norvegicus: S-adenosyl-L-methionine + 2-(methylamino)ethyl phosphate -> S-adenosyl-L-homocysteine + 2-(dimethylamino)ethyl phosphate [Andriamampandry 1990, Andriamampandry 1992]; S-adenosyl-L-methionine + ethanolamine phosphate -> S-adenosyl-L-homocysteine + N-methylethanolamine phosphate [Andriamampandry 1990, Andriamampandry 1992]; S-adenosyl-L-methionine + phosphodimethylethanolamine -> S-adenosyl-L-homocysteine + phosphocholine [Andriamampandry 1990]; no activity with phosphodimethylethanolamine [Andriamampandry 1992]; S-adenosyl-L-methionine + phosphodimethylethanolamine -> S-adenosyl-L-homocysteine + phosphocholine (reaction not catalyzed by phosphoethanolamine N-methyltransferase but by another enzyme) [Andriamampandry 1992]
Localisation in Rattus norvegicus: cytosol [Andriamampandry 1990, Andriamampandry 1992]
Source tissue in Rattus norvegicus: brain [Andriamampandry 1990, Andriamampandry 1992]; liver (less than 20% activity compared to brain extracts) [Andriamampandry 1990]

References:
[Andriamampandry 1990] Andriamampandry, C.; Massarelli, R.; Freysz, L.; Kanfer, J.N. A rat brain cytosolic N-methyltransferase(s) activity converting phosphorylethanolamine into phosphorylcholine (1990), Biochem. Biophys. Res. Commun., 171, 758-763.
[Andriamampandry 1992] Andriamampandry, C.; Massarelli, R.; Kanfer, J.N. Properties of a partially purified phosphodimethylethanolamine methyltransferase from rat brain cytosol (1992), Biochem. J., 288, 267-272.
[Weretilnyk 1995] Weretilnyk, E.A.; Smith, D.D.; Wilch, G.A.; Summers, P.S. Enzymes of choline synthesis in spinach. Response of phospho-base N-methyltransferase activities to light and salinity (1995), Plant Physiol., 109, 1085-1091.
[Nuccio 2000] Nuccio, M.L.; Ziemak, M.J.; Henry, S.A.; Weretilnyk, E.A.; Hanson, A.D. cDNA cloning of phosphoethanolamine N-methyltransferase from spinach by complementation in Schizosaccharomyces pombe and characterization of the recombinant enzyme (2000), J. Biol. Chem., 275, 14095-14101.
[Bolognese 2000] Bolognese, C.P.; McGraw, P. The isolation and characterization in yeast of a gene for Arabidopsis S-adenosylmethionine:phospho-ethanolamine N-methyltransferase (2000), Plant Physiol., 124, 1800-1813.
[Lorenzin 2001] Lorenzin, D.; Webb, C.; Summers, P.S.; Weretilnyk, E.A. Enzymes of choline synthesis in diverse plants: Variation in phospho-base N-methyltransferase activities (2001), Can. J. Bot., 79, 897-904.
[Mou 2002] Mou, Z.; Wang, X.; Fu, Z.; Dai, Y.; Han, C.; Ouyang, J.; Bao, F.; Hu, Y.; Li, J. Silencing of phosphoethanolamine N-methyltransferase results in temperature-sensitive male sterility and salt hypersensitivity in Arabidopsis (2002), Plant Cell, 14, 2031-2043.
[Charron 2002] Charron, J.B.F.; Breton, G.; Danyluk, J.; Muzac, I.; Ibrahim, R.K.; Sarhan, F. Molecular and biochemical characterization of a cold-regulated phosphoethanolamine N-methyltransferase from wheat (2002), Plant Physiol., 129, 363-373.
[Smith 2000] Smith, D.D.; Summers, P.S.; Weretilnyk, E.A. Phosphocholine synthesis in spinach: characterization of phosphoethanolamine N-methyltransferase (2000), Physiol. Plant., 108, 286-294.
[Cruz-Ramirez 2004] Cruz-Ramirez, A.; Lopez-Bucio, J.; Ramirez-Pimentel, G.; Zurita-Silva, A.; Sanchez-Calderon, L.; Ramirez-Chavez, E.; Gonzalez-Ortega, E.; Herrera-Estrella, L. The xipotl mutant of Arabidopsis reveals a critical role for phospholipid metabolism in root system development and epidermal cell integrity (2004), Plant Cell, 16, 2020-2034.
[Brendza 2007] Brendza, K.M.; Haakenson, W.; Cahoon, R.E.; Hicks, L.M.; Palavalli, L.H.; Chiapelli, B.J.; McLaird, M.; McCarter, J.P.; Williams, D.J.; Hresko, M.C.; Jez, J.M. Phosphoethanolamine N-methyltransferase (PMT-1) catalyzes the first reaction of a new pathway for phosphocholine biosynthesis in Caenorhabditis elegans (2007), Biochem. J., 404, 439-448.
[Tabuchi 2006] Tabuchi, T.; Okada, T.; Azuma, T.; Nanmori, T.; Yasuda, T. Posttranscriptional regulation by the upstream open reading frame of the phosphoethanolamine N-methyltransferase gene (2006), Biosci. Biotechnol. Biochem., 70, 2330-2334.
[BeGora 2010] BeGora, M.D.; Macleod, M.J.; McCarry, B.E.; Summers, P.S.; Weretilnyk, E.A. Identification of phosphomethylethanolamine N-methyltransferase from Arabidopsis and its role in choline and phospholipid metabolism (2010), J. Biol. Chem., 285, 29147-29155.
[Lee 2011] Lee, S.G.; Haakenson, W.; McCarter, J.P.; Williams, D.J.; Hresko, M.C.; Jez, J.M. Thermodynamic evaluation of ligand binding in the plant-like phosphoethanolamine methyltransferases of the parasitic nematode Haemonchus contortus (2011), J. Biol. Chem., 286, 38060-38068.
[Garg 2015] Garg, A.; Lukk, T.; Kumar, V.; Choi, J.Y.; Augagneur, Y.; Voelker, D.R.; Nair, S.; Ben Mamoun, C. Structure, function and inhibition of the phosphoethanolamine methyltransferases of the human malaria parasites Plasmodium vivax and Plasmodium knowlesi (2015), Sci. Rep., 5, 9064.
[Hirashima 2017] Hirashima, T.; Toyoshima, M.; Moriyama, T.; Nakamura, Y.; Sato, N. Characterization of phosphoethanolamine-N-methyltransferases in green algae (2017), Biochem. Biophys. Res. Commun., 488, 141-146 .
[Lee 2017] Lee, S.G.; Jez, J.M. Conformational changes in the di-domain structure of Arabidopsis phosphoethanolamine methyltransferase leads to active-site formation (2017), J. Biol. Chem., 292, 21690-21702 .
[Zou 2019] Zou, Y.; Zhang, X.; Tan, Y.; Huang, J.B.; Zheng, Z.; Tao, L.Z. Phosphoethanolamine N-methyltransferase 1 contributes to maintenance of root apical meristem by affecting ROS and auxin-regulated cell differentiation in Arabidopsis (2019), New Phytol., 224, 258-273 .
[Chen 2019] Chen, W.; Taylor, M.C.; Barrow, R.A.; Croyal, M.; Masle, J. Loss of phosphoethanolamine N-methyltransferases abolishes phosphatidylcholine synthesis and is lethal (2019), Plant Physiol., 179, 124-142 .
[Krause 2018] Krause, R.; Goldring, J. Phosphoethanolamine-N-methyltransferase is a potential biomarker for the diagnosis of P. knowlesi and P. falciparum malaria (2018), PLoS ONE, 13, e0193833 .
[Witola 2016] Witola, W.H.; Cooks-Fagbodun, S.; Ordonez, A.R.; Matthews, K.; Abugri, D.A.; McHugh, M. Knockdown of phosphoethanolamine transmethylation enzymes decreases viability of Haemonchus contortus (2016), Vet. Parasitol., 223, 1-6 .